Gene cluster studied by experiment.
Organism: Bacteroides intestinalis DSM 17393
Genome: NZ_ABJL02000008.1, 835017-876949
Loci: BACINT_RS12980-BACINT_RS13090 (BACINT_02766-BACINT_02789)
Evidence: enzyme activity assay, quantification of reaction product reducing ends, RNA-seq, differential gene expression, NMR, MALDI-TOF/MS, gas chromatography and mass spectrometry, bicinchoninic acid (BCA) assay, recombinant protein expression
PMID: 39443715

Genes in order:

BACINT_RS12980, 1-981 (-): CAZyme, GH43_29
BACINT_RS12985, 987-2969 (-): CAZyme, GH51_2
BACINT_RS12990, 2996-4483 (-): CAZyme, GH43_4
BACINT_RS12995, 4653-8915 (+): transcription factor, HTH_AraC,HTH_AraC,DBD-SUPERFAMILY + 0035607
BACINT_RS13000, 9366-11210 (+): hypothetical protein
BACINT_RS13005, 11284-14349 (+): transporter, TC 1.B.14.6.1
BACINT_RS13010, 14354-16108 (+): RagB/SusD family nutrient uptake outer membrane protein
BACINT_RS13015, 16130-19339 (+): transporter, TC 1.B.14.6.2
BACINT_RS13020, 19358-21139 (+): RagB/SusD family nutrient uptake outer membrane protein
BACINT_RS13025, 21169-21615 (+): hypothetical protein
BACINT_RS13030, 21717-23630 (+): CAZyme, GH43_4
BACINT_RS13035, 23918-25057 (+): aldose epimerase family protein
BACINT_RS13040, 25083-26777 (+): transporter, TC 2.A.21.3.19
BACINT_RS13045, 26863-27543 (+): signal transduction protein, NUDIX
BACINT_RS13050, 27547-28230 (+): L-ribulose-5-phosphate 4-epimerase
BACINT_RS13055 (araA), 28273-29781 (+): L-arabinose isomerase
BACINT_RS13060, 29784-31382 (+): xylulokinase
BACINT_RS13065, 31658-34027 (+): CAZyme, GH146
BACINT_RS13070, 34067-36001 (+): CAZyme, GH97
BACINT_RS13075, 36033-37577 (+): CAZyme, GH51_1
BACINT_RS13080, 37753-39762 (+): transketolase family protein
BACINT_RS13085 (rpiB), 39892-40326 (+): ribose 5-phosphate isomerase B
BACINT_RS13090, 40530-41933 (+): CAZyme, GH28

Name of this entry: arabinan degradation locus of Bacteroides intestinalis DSM 17393 (PUL0794).